Reaction: (R)-S-lactoylglutathione = Glutathione-methylglyoxal hemithioacetal
Not balanced or not checked.

The same reaction in each source database:
- SABIO-RK: Glutathione-methylglyoxal hemithioacetal = (R)-S-Lactoylglutathione

Names: lactoylglutathione lyase
EC numbers: 4.4.1.5 (lactoylglutathione lyase)
Source identifiers: SABIO-RK 10786
MetaNetX MNXR130041
